# hsa-miR-205-5p

Organism: Homo sapiens
Source: DIANA-TarBase

Experimentally supported targets (14):
- LLGL1 (LLGL scribble cell polarity complex component 1)
- BCL2 (BCL2 apoptosis regulator)
- RNF169 (ring finger protein 169)
- ATP5F1C (ATP synthase F1 subunit gamma)
- SP4 (Sp4 transcription factor)
- ZNF827 (zinc finger protein 827)
- NXF1 (nuclear RNA export factor 1)
- KCNJ10 (potassium inwardly rectifying channel subfamily J member 10)
- PAK2 (p21 (RAC1) activated kinase 2)
- SRPRA (SRP receptor subunit alpha)
- TIMM8A (translocase of inner mitochondrial membrane 8A)
- SLC12A7 (solute carrier family 12 member 7)
- ACBD5 (acyl-CoA binding domain containing 5)
- MKNK2 (MAPK interacting serine/threonine kinase 2)
